Pathway figure: Molecular mechanisms of innate immune inhibition by non-segmented negative-sense RNA viruses
Paper: Molecular mechanisms of innate immune inhibition by non-segmented negative-sense RNA viruses. Srirupa Chatterjee, et al. J Mol Biol. ;428(17):3467-3482. PMC5010489, F2
Text mining of the figure suggests these Homo sapiens genes: IFNAR1, IFNAR2, TYK2, JAK1, LZTR1, STAT2, STAT1, MAVS, TRAF3, TANK, IRF3, IRF7

Caption: A simplified representation of the type I IFN signal transduction pathway. A. IFN induction. Viral PAMPS are detected by host PRRs, such as RLRs and TLRs, which lead to the production of type I IFNs and pro-inflammatory cytokines. B. IFN response. IFNα/β binding to IFNAR1/2 activates the Jak/STAT pathway leading to the expression of ISGs. Different steps of the pathway targeted by NNSV proteins are highlighted in red.
